Mercury
Canis lupus familiaris, Comparative Toxicogenomics Database, MeSH D008628

Mercury results in increased expression of mRNA:
- ABCC1, ABCC2 (PMID 15590114)

Mercury results in increased expression of protein:
- ABCC1, ABCC2 (PMID 15590114)

Interactions in context:
- ABCC1 protein affects the export of and results in decreased susceptibility to Mercury (PMID 15590114)
- ABCC2 protein affects the export of and results in decreased susceptibility to Mercury (PMID 15590114)
